Curated chemical-gene interactions, Comparative Toxicogenomics Database
Organism: Homo sapiens

Effects on cell and tissue processes:
- the compound affects amino acid transport, in Hep G2 Cells (PMID 32363662)
- [the compound affects amino acid transport] which results in decreased uptake of D-Aspartic Acid, in Hep G2 Cells (PMID 32363662)
- the compound affects the reaction [[bisphenol A affects amino acid transport] which affects the uptake of D-Aspartic Acid], in Hep G2 Cells (PMID 32363662)

Compound: dihydrokainic acid (MeSH C020889)
